Candidate Homo sapiens genes, from OCR of the figure and alias matching: TLE2, FADD, TIRAP, LBP, CD14, TAB2, TRAF6, ELL, CTSK

Caption: Toll-like receptor signaling pathway in response to MDV infection. The Toll-like receptor signaling pathway is displayed and genes that exhibit either differential expression (DE) or allele-specific expression (ASE) following Marek’s disease virus (MDV) infection in both broilers and layers are shown.
Paper: Comparison and contrast of genes and biological pathways responding to Marek’s disease virus infection using allele-specific expression and differential expression in broiler and layer chickens. Sudeep Perumbakkam, et al. BMC Genomics. 2013;14:64-64. PMC3599046, F2
Pathway figure: Toll-like receptor signaling pathway in response to MDV infection
